Caption: The potential mechanism of DHM in alleviating TAA-induced liver fibrosis. DHM reverses TAA-induced liver fibrosis by inhibiting suppression of HSC activation, NF-κB-mediated inflammatory infiltration and improving PI3K/Akt-mediated apoptosis, which may be a potential mechanism for the hepatoprotective effects of DHM.
Paper: Dihydromyricetin Reverses Thioacetamide-Induced Liver Fibrosis Through Inhibiting NF-κB-Mediated Inflammation and TGF-β1-Regulated of PI3K/Akt Signaling Pathway. Yingchun Zhao, et al. Front Pharmacol. 2021;12:783886. PMC8634482, F7
Pathway figure: Dihydromyricetin Reverses Thioacetamide-Induced Liver Fibrosis Through Inhibiting NFKB-Mediated Inflammation and TGFB1-Regulated of PI3K/Akt Signaling Pathway
